MNXR184067: bacteriochlorophyllide-a dehydrogenase

Reaction: NADH (MNXM10) + 3-acetyl-3-devinylchlorophyllide a (MNXM1100848) = 3-(1-hydroxyethyl)chlorophyllide a (MNXM1108427) + NAD(+) (MNXM8)
Not balanced or not checked.
Compounds:
- NADH (MNXM10; chebi:57945), C21H27N7O14P2, charge -2, SMILES NC(=O)C1=CN([C@@H]2O[C@H](COP(=O)([O-])OP(=O)([O-])OC[C@H]3O[C@@H](N4C=NC5=C4N=CN=C5N)[C@H](O)[C@@H]3O)[C@@H](O)[C@H]2O)C=CC1
- 3-acetyl-3-devinylchlorophyllide a (MNXM1100848; seedM:cpd35131)
- 3-(1-hydroxyethyl)chlorophyllide a (MNXM1108427; chebi:81545), C35H36MgN4O6, charge 0, SMILES CCC1=C(C)C2=[N+]3C1=CC1=C(C)C4=C5C(=C6[C@@H](CCC(=O)O)[C@H](C)C7=[N+]6[Mg-2]3(N3C(=C7)C(C)=C(C(C)O)C3=C2)N15)[C@@H](C(=O)OC)C4=O
- NAD(+) (MNXM8; chebi:57540), C21H26N7O14P2, charge -1, SMILES NC(=O)C1=CC=C[N+]([C@@H]2O[C@H](COP(=O)([O-])OP(=O)([O-])OC[C@H]3O[C@@H](N4C=NC5=C4N=CN=C5N)[C@H](O)[C@@H]3O)[C@@H](O)[C@H]2O)=C1
EC numbers: 1.1.1.396 (bacteriochlorophyllide-a dehydrogenase)

The same reaction in each source database:
- ModelSEED rxn41456: NAD + 3-Hydroxyethylchlorophyllide a = NADH + 2 H+ + 3-acetyl-3-devinylchlorophyllide a
